Enzyme class EC 3.4.14.-: Hydrolases > Acting on peptide bonds (peptidases) > Dipeptidyl-peptidases and tripeptidyl-peptidases

Members:

- EC 3.4.14.1: dipeptidyl-peptidase I. Release of an N-terminal dipeptide, Xaa-Yaa-|-Zaa-, except when Xaa is Arg or Lys, or Yaa or Zaa is Pro
- EC 3.4.14.2: dipeptidyl-peptidase II. Release of an N-terminal dipeptide, Xaa-Yaa-|-, preferentially when Yaa is Ala or Pro. Substrates are oligopeptides, preferentially tripeptides
- EC 3.4.14.3: Transferred entry: 3.4.19.1 (acylaminoacyl-peptidase)
- EC 3.4.14.4: dipeptidyl-peptidase III. Release of an N-terminal dipeptide from a peptide comprising four or more residues, with broad specificity. Also acts on dipeptidyl 2-naphthylamides
- EC 3.4.14.5: dipeptidyl-peptidase IV. Release of an N-terminal dipeptide, Xaa-Yaa-|-Zaa-, from a polypeptide, preferentially when Yaa is Pro, provided Zaa is neither Pro nor hydroxyproline
- EC 3.4.14.6: dipeptidyl-dipeptidase. Preferential release of dipeptides from a tetrapeptide, e.g. Ala-Gly-|-Ala-Gly. Acts more slowly on Ala-Ala-|-Ala-Ala and Gly-Gly-|-Gly-Gly
- EC 3.4.14.7: Deleted entry
- EC 3.4.14.8: Transferred entry: 3.4.14.9 (tripeptidyl-peptidase I) and 3.4.14.10 (tripeptidyl-peptidase II)
- EC 3.4.14.9: tripeptidyl-peptidase I. Release of an N-terminal tripeptide from a polypeptide, but also has endopeptidase activity
- EC 3.4.14.10: tripeptidyl-peptidase II. Release of an N-terminal tripeptide from a polypeptide
- EC 3.4.14.11: Xaa-Pro dipeptidyl-peptidase. Hydrolyzes Xaa-Pro-|- bonds to release unblocked, N-terminal dipeptides from substrates including Ala-Pro-|-p-nitroanilide and (sequentially) Tyr-Pro-|-Phe-Pro-|-Gly-Pro-|-Ile
- EC 3.4.14.12: Xaa-Xaa-Pro tripeptidyl-peptidase. Hydrolysis of Xaa-Xaa-Pro-|-Yaa- releasing the N-terminal tripeptide of a peptide with Pro as the third residue (position P1) and where Yaa is not proline
- EC 3.4.14.13: gamma-D-glutamyl-L-lysine dipeptidyl-peptidase. The enzyme releases L-Ala-gamma-D-Glu dipeptides from cell wall peptides via cleavage of an L-Ala-gamma-D-Glu-|-L-Lys bond
- EC 3.4.14.14: [mycofactocin precursor peptide] peptidase. [mycofactocin precursor peptide]-C-terminal glycyl-N-{5-[(4-hydroxyphenyl)methyl]-4,4-dimethyl-2-oxopyrrolidin-3-yl}acetamide + H2O = [mycofactocin precursor peptide]-C-terminal glycine + 3-amino-5-[(4-hydroxyphenyl)methyl]-4,4-dimethyl-2-pyrrolidin-2-one
